chlorobenzene degradation

Organisms with evidence: Cupriavidus sp. PS12, Pandoraea pnomenusa
Source: MetaCyc
The source copy stores no step order; order and directions below are inferred from shared metabolites.

Steps:
1. chlorobenzene + oxygen + NADH + H+ => (1R,2R)-3-chlorocyclohexa-3,5-diene-1,2-diol + NAD+ (EC 1.14.12.26; RXN-9858)
   enzyme: chlorobenzene dioxygenase, gene not recorded
   enzyme: chlorobenzene dioxygenase [Cupriavidus sp. PS12], encoded by tecA2 (O24677) + tecA1 (O24676) + tecA3 (O24678) + tecA4 (O24679)
2. (1R,2R)-3-chlorocyclohexa-3,5-diene-1,2-diol + NAD+ => 3-chlorocatechol + NADH + H+ (EC 1.3.1.119; RXN-9859)
   enzyme: 3-chlorobenzene dihydrodiol dehydrogenase [Cupriavidus sp. PS12], encoded by tecB (O69264)
   enzyme: 3-chlorobenzene cis-dihydrodiol dehydrogenase, gene not recorded (protein dichlorobenzene cis-dihydrodiol dehydrogenase subunit)
   enzyme: cis-chlorobenzene dihydrodiol dehydrogenase [Pandoraea pnomenusa], encoded by cbsB (A7KX05)

Genes (6): tecA2, tecA1, tecA3, tecA4, tecB, cbsB

Identifier: PWY-6083
Pathway class: Chlorobenzene Degradation
Expected taxonomic range: Bacteria
